5-methylaminomethyl-2-thiouridine(34) in tRNA + (2E)-geranyl diphosphate = 5-methylaminomethyl-S-(2E)-geranyl-thiouridine(34) in tRNA + diphosphate
Rhea reaction RHEA:14085

Participants:
- 5-methylaminomethyl-2-thiouridine(34) in tRNA: GENERIC:10195; reactive part 5-methylaminomethyl-2-thiouridine 5'-phosphate residue (CHEBI:74455, position 34)
- (2E)-geranyl diphosphate [geranyl diphosphate(3−)]: CHEBI:58057; formula C10H17O7P2, charge -3; SMILES CC(C)=CCC/C(C)=C/COP(=O)([O-])OP(=O)([O-])[O-]
- 5-methylaminomethyl-S-(2E)-geranyl-thiouridine(34) in tRNA: GENERIC:14654; reactive part 5-methylaminomethyl-S-(2E)-geranyl-thiouridine 5'-monophosphate residue (CHEBI:140632)
- diphosphate [diphosphate(3−)]: CHEBI:33019; formula HO7P2, charge -3; SMILES O=P([O-])([O-])OP(=O)([O-])O
Reaction SMILES (left to right): *O[C@H]1[C@@H](O)[C@H](N2C=C(C[NH2+]C)C(=O)NC2=S)O[C@@H]1COP(*)(=O)[O-].CC(C)=CCC/C(C)=C/COP(=O)([O-])OP(=O)([O-])[O-]>>*O[C@H]1[C@@H](O)[C@H](N2C=C(C[NH2+]C)C(=O)N=C2SC/C=C(\C)CCC=C(C)C)O[C@@H]1COP(*)(=O)[O-].O=P([O-])([O-])OP(=O)([O-])O
Status: approved, chemically balanced.
Cross-references: EcoCyc RXN-20755; MetaCyc RXN-20755; KEGG R12581
Comment: RHEA:14085 part of RHEA:42716

Enzymes curated in Swiss-Prot (102 proteins, 102 organisms):
- Escherichia coli (strain K12): selU, tRNA 2-selenouridine synthase (P33667; physiological direction left-to-right; experimental; PMID:29862510)
- Aeromonas hydrophila subsp. hydrophila (strain ATCC 7966 / DSM 30187 / BCRC 13018 / CCUG 14551 / JCM 1027 / KCTC 2358 / NCIMB 9240 / NCTC 8049): selU, tRNA 2-selenouridine synthase (A0KKE6; physiological direction left-to-right; by sequence model)
- Aeromonas salmonicida (strain A449): selU, tRNA 2-selenouridine synthase (A4SMM2; physiological direction left-to-right; by sequence model)
- Alcanivorax borkumensis (strain ATCC 700651 / DSM 11573 / NCIMB 13689 / SK2): selU, tRNA 2-selenouridine synthase (Q0VNT0; physiological direction left-to-right; by sequence model)
- Azotobacter vinelandii (strain DJ / ATCC BAA-1303): selU, tRNA 2-selenouridine synthase (C1DNN5; physiological direction left-to-right; by sequence model)
- Bdellovibrio bacteriovorus (strain ATCC 15356 / DSM 50701 / NCIMB 9529 / HD100): selU, tRNA 2-selenouridine synthase (Q6MK43; physiological direction left-to-right; by sequence model)
- Bordetella bronchiseptica (strain ATCC BAA-588 / NCTC 13252 / RB50) (Alcaligenes bronchisepticus): selU, tRNA 2-selenouridine synthase (Q7WE96; physiological direction left-to-right; by sequence model)
- Bordetella petrii (strain ATCC BAA-461 / DSM 12804 / CCUG 43448 / CIP 107267 / Se-1111R): selU, tRNA 2-selenouridine synthase (A9I3Z9; physiological direction left-to-right; by sequence model)
- Chromohalobacter israelensis (strain ATCC BAA-138 / DSM 3043 / CIP 106854 / NCIMB 13768 / 1H11) (Chromohalobacter salexigens): selU, tRNA 2-selenouridine synthase (Q1R084; physiological direction left-to-right; by sequence model)
- Colwellia psychrerythraea (strain 34H / ATCC BAA-681) (Vibrio psychroerythus): selU, tRNA 2-selenouridine synthase (Q488J6; physiological direction left-to-right; by sequence model)
- Cronobacter sakazakii (strain ATCC BAA-894) (Enterobacter sakazakii): selU, tRNA 2-selenouridine synthase (A7MJZ3; physiological direction left-to-right; by sequence model)
- Cupriavidus necator (strain ATCC 17699 / DSM 428 / KCTC 22496 / NCIMB 10442 / H16 / Stanier 337) (Ralstonia eutropha): selU, tRNA 2-selenouridine synthase (Q0KEU1; physiological direction left-to-right; by sequence model)
- Cupriavidus pinatubonensis (strain JMP 134 / LMG 1197) (Cupriavidus necator (strain JMP 134)): selU, tRNA 2-selenouridine synthase (Q476K0; physiological direction left-to-right; by sequence model)
- Cupriavidus taiwanensis (strain DSM 17343 / BCRC 17206 / CCUG 44338 / CIP 107171 / LMG 19424 / R1) (Ralstonia taiwanensis (strain LMG 19424)): selU, tRNA 2-selenouridine synthase (B2AGP0; physiological direction left-to-right; by sequence model)
- Ectopseudomonas mendocina (strain ymp) (Pseudomonas mendocina): selU, tRNA 2-selenouridine synthase (A4XV44; physiological direction left-to-right; by sequence model)
- Escherichia coli (strain 55989 / EAEC): selU, tRNA 2-selenouridine synthase (B7L7D0; physiological direction left-to-right; by sequence model)
- Escherichia coli (strain ATCC 8739 / DSM 1576 / NBRC 3972 / NCIMB 8545 / WDCM 00012 / Crooks): selU, tRNA 2-selenouridine synthase (B1IZ97; physiological direction left-to-right; by sequence model)
- Escherichia coli (strain K12 / DH10B): selU, tRNA 2-selenouridine synthase (B1XFT8; physiological direction left-to-right; by sequence model)
- Escherichia coli (strain K12 / MC4100 / BW2952): selU, tRNA 2-selenouridine synthase (C4ZUV3; physiological direction left-to-right; by sequence model)
- Escherichia coli (strain SE11): selU, tRNA 2-selenouridine synthase (B6I0F4; physiological direction left-to-right; by sequence model)
- Escherichia coli (strain SMS-3-5 / SECEC): selU, tRNA 2-selenouridine synthase (B1LKC2; physiological direction left-to-right; by sequence model)
- Escherichia coli (strain UTI89 / UPEC): selU, tRNA 2-selenouridine synthase (Q1RF31; physiological direction left-to-right; by sequence model)
- Escherichia coli O127:H6 (strain E2348/69 / EPEC): selU, tRNA 2-selenouridine synthase (B7UKI1; physiological direction left-to-right; by sequence model)
- Escherichia coli O139:H28 (strain E24377A / ETEC): selU, tRNA 2-selenouridine synthase (A7ZIR0; physiological direction left-to-right; by sequence model)
- Escherichia coli O157:H7: selU, tRNA 2-selenouridine synthase (Q8XCZ2; physiological direction left-to-right; by sequence model)
- Escherichia coli O157:H7 (strain EC4115 / EHEC): selU, tRNA 2-selenouridine synthase (B5YPM0; physiological direction left-to-right; by sequence model)
- Escherichia coli O17:K52:H18 (strain UMN026 / ExPEC): selU, tRNA 2-selenouridine synthase (B7N958; physiological direction left-to-right; by sequence model)
- Escherichia coli O1:K1 / APEC: selU, tRNA 2-selenouridine synthase (A1A8G9; physiological direction left-to-right; by sequence model)
- Escherichia coli O45:K1 (strain S88 / ExPEC): selU, tRNA 2-selenouridine synthase (B7ME26; physiological direction left-to-right; by sequence model)
- Escherichia coli O6:H1 (strain CFT073 / ATCC 700928 / UPEC): selU, tRNA 2-selenouridine synthase (Q8FK67; physiological direction left-to-right; by sequence model)
- Escherichia coli O6:K15:H31 (strain 536 / UPEC): selU, tRNA 2-selenouridine synthase (Q0TKD8; physiological direction left-to-right; by sequence model)
- Escherichia coli O8 (strain IAI1): selU, tRNA 2-selenouridine synthase (B7M4K7; physiological direction left-to-right; by sequence model)
- Escherichia coli O81 (strain ED1a): selU, tRNA 2-selenouridine synthase (B7MQL5; physiological direction left-to-right; by sequence model)
- Escherichia coli O9:H4 (strain HS): selU, tRNA 2-selenouridine synthase (A7ZXF7; physiological direction left-to-right; by sequence model)
- Escherichia fergusonii (strain ATCC 35469 / DSM 13698 / CCUG 18766 / IAM 14443 / JCM 21226 / LMG 7866 / NBRC 102419 / NCTC 12128 / CDC 0568-73): selU, tRNA 2-selenouridine synthase (B7LJH5; physiological direction left-to-right; by sequence model)
- Hahella chejuensis (strain KCTC 2396): selU, tRNA 2-selenouridine synthase (Q2SQB9; physiological direction left-to-right; by sequence model)
- Hydrogenovibrio crunogenus (strain DSM 25203 / XCL-2) (Thiomicrospira crunogena): selU, tRNA 2-selenouridine synthase (Q31GV5; physiological direction left-to-right; by sequence model)
- Marinobacter nauticus (strain ATCC 700491 / DSM 11845 / VT8) (Marinobacter aquaeolei): selU, tRNA 2-selenouridine synthase (A1U6R9; physiological direction left-to-right; by sequence model)
- Nitrosomonas europaea (strain ATCC 19718 / CIP 103999 / KCTC 2705 / NBRC 14298): selU, tRNA 2-selenouridine synthase (Q82WE9; physiological direction left-to-right; by sequence model)
- Nitrosomonas eutropha (strain DSM 101675 / C91 / Nm57): selU, tRNA 2-selenouridine synthase (Q0AFI5; physiological direction left-to-right; by sequence model)
- Photobacterium profundum (strain SS9): selU, tRNA 2-selenouridine synthase (Q6LP06; physiological direction left-to-right; by sequence model)
- Proteus mirabilis (strain HI4320): selU, tRNA 2-selenouridine synthase (B4F2U3; physiological direction left-to-right; by sequence model)
- Pseudomonas aeruginosa (strain ATCC 15692 / DSM 22644 / CIP 104116 / JCM 14847 / LMG 12228 / 1C / PRS 101 / PAO1): selU, tRNA 2-selenouridine synthase (Q9I382; physiological direction left-to-right; by sequence model)
- Pseudomonas aeruginosa (strain LESB58): selU, tRNA 2-selenouridine synthase (B7UV78; physiological direction left-to-right; by sequence model)
- Pseudomonas aeruginosa (strain UCBPP-PA14): selU, tRNA 2-selenouridine synthase (Q02KC8; physiological direction left-to-right; by sequence model)
- Pseudomonas entomophila (strain DSM 28517 / CCUG 61470 / CECT 7985 / L48): selU, tRNA 2-selenouridine synthase (Q1IEL0; physiological direction left-to-right; by sequence model)
- Pseudomonas fluorescens (strain ATCC BAA-477 / NRRL B-23932 / Pf-5): selU, tRNA 2-selenouridine synthase (Q4KEE7; physiological direction left-to-right; by sequence model)
- Pseudomonas fluorescens (strain Pf0-1): selU, tRNA 2-selenouridine synthase (Q3K9R2; physiological direction left-to-right; by sequence model)
- Pseudomonas paraeruginosa (strain DSM 24068 / PA7) (Pseudomonas aeruginosa (strain PA7)): selU, tRNA 2-selenouridine synthase (A6V7E9; physiological direction left-to-right; by sequence model)
- Pseudomonas putida (strain ATCC 47054 / DSM 6125 / CFBP 8728 / NCIMB 11950 / KT2440): selU, tRNA 2-selenouridine synthase (Q88PM7; physiological direction left-to-right; by sequence model)
- Pseudomonas putida (strain ATCC 700007 / DSM 6899 / JCM 31910 / BCRC 17059 / LMG 24140 / F1): selU, tRNA 2-selenouridine synthase (A5VYQ1; physiological direction left-to-right; by sequence model)
- Pseudomonas putida (strain GB-1): selU, tRNA 2-selenouridine synthase (B0KPF4; physiological direction left-to-right; by sequence model)
- Pseudomonas putida (strain W619): selU, tRNA 2-selenouridine synthase (B1JDU1; physiological direction left-to-right; by sequence model)
- Pseudomonas savastanoi pv. phaseolicola (strain 1448A / Race 6) (Pseudomonas syringae pv. phaseolicola (strain 1448A / Race 6)): selU, tRNA 2-selenouridine synthase (Q48NL9; physiological direction left-to-right; by sequence model)
- Pseudomonas syringae pv. syringae (strain B728a): selU, tRNA 2-selenouridine synthase (Q4ZYK5; physiological direction left-to-right; by sequence model)
- Pseudomonas syringae pv. tomato (strain ATCC BAA-871 / DC3000): selU, tRNA 2-selenouridine synthase (Q889F6; physiological direction left-to-right; by sequence model)
- Psychromonas ingrahamii (strain DSM 17664 / CCUG 51855 / 37): selU, tRNA 2-selenouridine synthase (A1SRN6; physiological direction left-to-right; by sequence model)
- Salmonella agona (strain SL483): selU, tRNA 2-selenouridine synthase (B5EYB4; physiological direction left-to-right; by sequence model)
- Salmonella arizonae (strain ATCC BAA-731 / CDC346-86 / RSK2980): selU, tRNA 2-selenouridine synthase (A9MLB3; physiological direction left-to-right; by sequence model)
- Salmonella choleraesuis (strain SC-B67): selU, tRNA 2-selenouridine synthase (Q57S51; physiological direction left-to-right; by sequence model)
- Salmonella dublin (strain CT_02021853): selU, tRNA 2-selenouridine synthase (B5FLM4; physiological direction left-to-right; by sequence model)
- Salmonella enteritidis: selU, tRNA 2-selenouridine synthase (Q9S4Y8; physiological direction left-to-right; by sequence model)
- Salmonella enteritidis PT4 (strain P125109): selU, tRNA 2-selenouridine synthase (B5QUA2; physiological direction left-to-right; by sequence model)
- Salmonella gallinarum (strain 287/91 / NCTC 13346): selU, tRNA 2-selenouridine synthase (B5R637; physiological direction left-to-right; by sequence model)
- Salmonella heidelberg (strain SL476): selU, tRNA 2-selenouridine synthase (B4T9K6; physiological direction left-to-right; by sequence model)
- Salmonella newport (strain SL254): selU, tRNA 2-selenouridine synthase (B4SXL9; physiological direction left-to-right; by sequence model)
- Salmonella paratyphi A (strain AKU_12601): selU, tRNA 2-selenouridine synthase (B5BD19; physiological direction left-to-right; by sequence model)
- Salmonella paratyphi A (strain ATCC 9150 / SARB42): selU, tRNA 2-selenouridine synthase (Q5PCH1; physiological direction left-to-right; by sequence model)
- Salmonella paratyphi B (strain ATCC BAA-1250 / SPB7): selU, tRNA 2-selenouridine synthase (A9MW55; physiological direction left-to-right; by sequence model)
- Salmonella paratyphi C (strain RKS4594): selU, tRNA 2-selenouridine synthase (C0PVG5; physiological direction left-to-right; by sequence model)
- Salmonella schwarzengrund (strain CVM19633): selU, tRNA 2-selenouridine synthase (B4TMJ2; physiological direction left-to-right; by sequence model)
- Salmonella typhi: selU, tRNA 2-selenouridine synthase (Q8Z8R4; physiological direction left-to-right; by sequence model)
- Salmonella typhimurium (strain LT2 / SGSC1412 / ATCC 700720): selU, tRNA 2-selenouridine synthase (Q8ZR88; physiological direction left-to-right; by sequence model)
- Serratia proteamaculans (strain 568): selU, tRNA 2-selenouridine synthase (A8GFD0; physiological direction left-to-right; by sequence model)
- Shewanella amazonensis (strain ATCC BAA-1098 / SB2B): selU, tRNA 2-selenouridine synthase (A1S1Z4; physiological direction left-to-right; by sequence model)
- Shewanella baltica (strain OS155 / ATCC BAA-1091): selU, tRNA 2-selenouridine synthase (A3DA85; physiological direction left-to-right; by sequence model)
- Shewanella baltica (strain OS185): selU, tRNA 2-selenouridine synthase (A6WHQ4; physiological direction left-to-right; by sequence model)
- Shewanella baltica (strain OS195): selU, tRNA 2-selenouridine synthase (A9KW78; physiological direction left-to-right; by sequence model)
- Shewanella baltica (strain OS223): selU, tRNA 2-selenouridine synthase (B8EBN0; physiological direction left-to-right; by sequence model)
- Shewanella denitrificans (strain OS217 / ATCC BAA-1090 / DSM 15013): selU, tRNA 2-selenouridine synthase (Q12SQ2; physiological direction left-to-right; by sequence model)
- Shewanella frigidimarina (strain NCIMB 400): selU, tRNA 2-selenouridine synthase (Q089T3; physiological direction left-to-right; by sequence model)
- Shewanella halifaxensis (strain HAW-EB4): selU, tRNA 2-selenouridine synthase (B0TMW0; physiological direction left-to-right; by sequence model)
- Shewanella loihica (strain ATCC BAA-1088 / PV-4): selU, tRNA 2-selenouridine synthase (A3Q958; physiological direction left-to-right; by sequence model)
- Shewanella oneidensis (strain ATCC 700550 / JCM 31522 / CIP 106686 / LMG 19005 / NCIMB 14063 / MR-1): selU, tRNA 2-selenouridine synthase (Q8EKA0; physiological direction left-to-right; by sequence model)
- Shewanella pealeana (strain ATCC 700345 / ANG-SQ1): selU, tRNA 2-selenouridine synthase (A8GYV2; physiological direction left-to-right; by sequence model)
- Shewanella piezotolerans (strain WP3 / JCM 13877): selU, tRNA 2-selenouridine synthase (B8CH52; physiological direction left-to-right; by sequence model)
- Shewanella putrefaciens (strain CN-32 / ATCC BAA-453): selU, tRNA 2-selenouridine synthase (A4YBC0; physiological direction left-to-right; by sequence model)
- Shewanella sediminis (strain HAW-EB3): selU, tRNA 2-selenouridine synthase (A8G1H1; physiological direction left-to-right; by sequence model)
- Shewanella sp. (strain ANA-3): selU, tRNA 2-selenouridine synthase (A0KRK0; physiological direction left-to-right; by sequence model)
- Shewanella sp. (strain MR-4): selU, tRNA 2-selenouridine synthase (Q0HNW2; physiological direction left-to-right; by sequence model)
- Shewanella sp. (strain MR-7): selU, tRNA 2-selenouridine synthase (Q0I0D0; physiological direction left-to-right; by sequence model)
- Shewanella sp. (strain W3-18-1): selU, tRNA 2-selenouridine synthase (A1RP95; physiological direction left-to-right; by sequence model)
- Shewanella woodyi (strain ATCC 51908 / MS32): selU, tRNA 2-selenouridine synthase (B1KN07; physiological direction left-to-right; by sequence model)
- Shigella boydii serotype 18 (strain CDC 3083-94 / BS512): selU, tRNA 2-selenouridine synthase (B2TTA2; physiological direction left-to-right; by sequence model)
- Shigella boydii serotype 4 (strain Sb227): selU, tRNA 2-selenouridine synthase (Q324Z4; physiological direction left-to-right; by sequence model)
- Shigella dysenteriae serotype 1 (strain Sd197): selU, tRNA 2-selenouridine synthase (Q32J96; physiological direction left-to-right; by sequence model)
- Shigella flexneri: selU, tRNA 2-selenouridine synthase (Q83SD5; physiological direction left-to-right; by sequence model)
- Shigella flexneri serotype 5b (strain 8401): selU, tRNA 2-selenouridine synthase (Q0T790; physiological direction left-to-right; by sequence model)
- Shigella sonnei (strain Ss046): selU, tRNA 2-selenouridine synthase (Q3Z4Q0; physiological direction left-to-right; by sequence model)
- Sulfurimonas denitrificans (strain ATCC 33889 / DSM 1251) (Thiomicrospira denitrificans (strain ATCC 33889 / DSM 1251)): selU, tRNA 2-selenouridine synthase (Q30RE2; physiological direction left-to-right; by sequence model)
- Sulfurovum sp. (strain NBC37-1): selU, tRNA 2-selenouridine synthase (A6QBB6; physiological direction left-to-right; by sequence model)
- Verminephrobacter eiseniae (strain EF01-2): selU, tRNA 2-selenouridine synthase (A1WIC3; physiological direction left-to-right; by sequence model)

Literature: PMID:27073879, PMID:29862510
